Reaction: Pradefovir (MNXM168902) + O2 (MNXM735438) + NADPH (MNXM738702) = adefovir (MNXM40256) + NADP(+) (MNXM5) + H2O (WATER)
Not balanced or not checked.
Compounds:
- Pradefovir (MNXM168902; sabiorkM:25268), C17H19ClN5O4P, charge 0, SMILES NC1=C2N=CN(CCOC[P@]3(=O)OCC[C@@H](C4=CC(Cl)=CC=C4)O3)C2=NC=N1
- O2 (MNXM735438; chebi:15379), O2, charge 0, SMILES O=O
- NADPH (MNXM738702; chebi:57783), C21H26N7O17P3, charge -4, SMILES NC(=O)C1=CN([C@@H]2O[C@H](COP(=O)([O-])OP(=O)([O-])OC[C@H]3O[C@@H](N4C=NC5=C4N=CN=C5N)[C@H](OP(=O)([O-])[O-])[C@@H]3O)[C@@H](O)[C@H]2O)C=CC1
- adefovir (MNXM40256; chebi:2469), C8H12N5O4P, charge 0, SMILES NC1=NC=NC2=C1N=CN2CCOCP(=O)(O)O
- NADP(+) (MNXM5; chebi:58349), C21H25N7O17P3, charge -3, SMILES NC(=O)C1=CC=C[N+]([C@@H]2O[C@H](COP(=O)([O-])OP(=O)([O-])OC[C@H]3O[C@@H](N4C=NC5=C4N=CN=C5N)[C@H](OP(=O)([O-])[O-])[C@@H]3O)[C@@H](O)[C@H]2O)=C1
- H2O (WATER; mnx:WATER), H2O, charge 0, SMILES [H]O[H]

The same reaction in each source database:
- SABIO-RK: NADPH + O2 + Pradefovir = H2O + NADP+ + Adefovir

Names: quinine 3-monooxygenase
EC numbers: 1.14.14.55 (quinine 3-monooxygenase)
Source identifiers: SABIO-RK 10351
MetaNetX MNXR129640
